MNXR178901: TRANS-RXNAVI-26524.ce.brachyexp.CPD-9446_CPD-9446

Reaction: PMF (MNXM01) [side 1] + 1,5-anhydro-D-mannitol (MNXM3777) [side 1] = PMF (MNXM01) [side 2] + 1,5-anhydro-D-mannitol (MNXM3777) [side 2]
Mass and charge balanced. Transport between compartments.
Compounds:
- PMF (MNXM01; mnx:PMF), H, charge 1, SMILES [H+]
- 1,5-anhydro-D-mannitol (MNXM3777; chebi:49182), C6H12O5, charge 0, SMILES OC[C@H]1OC[C@@H](O)[C@@H](O)[C@@H]1O

The same reaction in each source database:
- ModelSEED rxn29615 (TRANS-RXNAVI-26524.ce.brachyexp.CPD-9446_CPD-9446): H+ [outside] + 1,5-Anhydro-D-mannitol [outside] = H+ [inside] + 1,5-Anhydro-D-mannitol [inside]
